Organism: Plasmodium falciparum 3D7
Source: Malaria Parasite Metabolic Pathways (MPMP)

Roles in the map and the genes that fill them:
- PF3D7_1319100: ubiquitin carboxyl-terminal hydrolase mindy, putative
- PF3D7_1437900: HSP40, subfamily A
- PF3D7_0322000: peptidyl-prolyl cis-trans isomerase
- PF3D7_1113100: protein tyrosine phosphatase
- PF3D7_1231100: ras-related protein Rab-2
- PF3D7_0106800
- PF3D7_1320600: ras-related protein Rab-11A
- PF3D7_1340700: ras-related protein Rab-11B
- PF3D7_0807300: ras-related protein Rab-18
- PF3D7_0513800: ras-related protein Rab-1A
- PF3D7_0512600: ras-related protein Rab-1B
- PF3D7_0211200
- PF3D7_1310600: ras-related protein Rab-5B secretory complex protein 61 alpha
- PF3D7_1144900: ras-related protein Rab-6
- PF3D7_0903200
- PF3D7_0910600: SNARE protein
- PF3D7_1324700: SNARE protein, putative
- PF3D7_0707400
- PF3D7_1426500: ABC transporter G family member 2
- PF3D7_1037300: ADP, ATP carrier protein 1, aac1
- PF3D7_0515500: gametogenesis essential protein 1, putative, gep1
- PF3D7_0523800: divalent metal transporter, putative
- PF3D7_0821800: protein transport protein SEC61 subunit beta
- PF3D7_0622300: vacuolar transporter chaperone, putative
- PF3D7_0721900
- PF3D7_1354400
- PF3D7_1341900: V-type proton ATPase subunit D, putative
- PF3D7_0934500: V-type proton ATPase subunit E, putative
- PF3D7_1010600
- PF3D7_1410600: eukaryotic translation initiation factor 2 subunit gamma, putative
- PF3D7_0918300
- PF3D7_0815600: eukaryotic translation initiation factor 3 subunit G, putative
- PF3D7_1468700
- PF3D7_1204300: eukaryotic translation initiation factor 5A
- PF3D7_1415800: ribosomal RNA small subunit methyltransferase a1
- PF3D7_1313200: methionyl-tRNA formyltransferase, putative
- PF3D7_1235500: mRNA methyltransferase, putative, METTL14
- PF3D7_0525600: RNA methyltransferase, putative
- PF3D7_1407500: multifunctional methyltransferase subunit TRM112, putative
- PF3D7_1406900: radical SAM protein, putative
- PF3D7_0622500: RNA methyltransferase, putative
- PF3D7_1319300: tRNA (guanine(26)-n(2))-dimethyltransferase, putative
- PF3D7_1343200: tRNA guanosine-2'-O-methyltransferase, putative
- PF3D7_1120500: tRNA nucleotidyltransferase, putative
- PF3D7_0112300
- PF3D7_1317800: 40S ribosomal protein S19
- PF3D7_0306900: 40S ribosomal protein S23, putative
- PF3D7_0725800
- PF3D7_1424400: 60S ribosomal protein L7-3, putative
- PF3D7_1338200: 60s ribosomal protein l6, putative
- PF3D7_API01800: apicoplast ribosomal protein L16
- PF3D7_API00100: apicoplast ribosomal protein S4
- PF3D7_1457700: large ribosomal subunit nuclear export factor, putative
- PF3D7_1359400: Cugbp Elav-like family member 1
- PF3D7_1409800: CUGBP Elav-like family member 2
- PF3D7_1346300
- PF3D7_1006200: DNA/RNA-binding protein Alba 3
- PF3D7_0417100: mRNA-binding protein PUF2
- PF3D7_0107200: ccr4 domain-containing protein 3, putative
- PF3D7_1434000: CCR4-associated factor 16, putative
- PF3D7_1128600: CCR4-NOT transcription complex subunit 2, putative
- PF3D7_1235300: CCR4-NOT transcription complex subunit 4, putative
- PF3D7_1006100: CCR4-NOT transcription complex subunit 5, putative
- PF3D7_0507600: protein caf40, putative
- PF3D7_1308900: mRNA-decapping enzyme 2, putative
- PF3D7_0819900: U6 snRNA-associated Sm-like protein LSm3, putative
- PF3D7_1443300: U6 snRNA-associated Sm-like protein LSm5, putative
- PF3D7_1209200: U6 snRNA-associated Sm-like protein LSm7, putative
- PF3D7_0829300
- PF3D7_0209200: exosome complex component MTR3, putative
- PF3D7_1106300
- PF3D7_0720000: exosome complex component CSL4, putative
- PF3D7_0909900: helicase ski2w

This is the pathway Transcriptomic and metabolic alterations in fosmidomycin-treated parasite

Category: Drug > Resistance
